CCNE2
Organism: Homo sapiens

Complexes listed under this subunit:
CCNE2, SIRT3 x2 [PDB; PDB:8hn9]